# syringomycin synthetase protein SyrE
KEGG ortholog K16125
Symbol: syrE

## Pathways
- Nonribosomal peptide structures (map01054)

## Functional classification
- KEGG Orthology (KO) > Brite Hierarchies > Protein families: metabolism > Polyketide biosynthesis proteins
- Polyketide biosynthesis proteins > Nonribosomal peptide synthetase (NRPS) > Nonlinear NRPS > Syringomycin synthetase

## References
- Mootz HD et al. Ways of assembling complex natural products on modular nonribosomal peptide synthetases.
